PRDM14 (Homo sapiens): relations recorded in Comparative Toxicogenomics Database
Pathway Commons computed the links between genes from records about chemicals. Many just mean that two genes share a chemical or a treatment in the cited papers.

PRDM14 has its expression controlled by NOG [PMID 27188386].
PRDM14 is affected by 4,4'-sulfonyldiphenol [PMID 31601247]; 5-fluorouracil [PMID 34151400]; Resveratrol [PMID 23557933]; aflatoxin B1 [PMID 30157460]; all-trans-retinoic acid [PMID 31600526]; arsenite(3-) [PMID 23974009]; belinostat [PMID 26272509, 27188386]; benzo[a]pyrene [PMID 27901495, 30157460]; bis(2-ethylhexyl) phthalate [PMID 31163220]; bisphenol A [PMID 19371625, 31288075]; cadmium atom [PMID 35301059]; dorsomorphin [PMID 27188386]; entinostat [PMID 26272509, 27188386]; fonofos [PMID 22847954]; methylmercury chloride [PMID 28001369]; panobinostat [PMID 26272509, 27188386]; paracetamol [PMID 26690555]; parathion [PMID 22847954]; phenylmercury acetate [PMID 26272509, 27188386]; terbufos [PMID 22847954]; trichostatin A [PMID 24935251]; valproic acid [PMID 29154799]; zearalenone [PMID 19371625].